PUF60: innate immunity interactions
Curated in InnateDB. Organism: Homo sapiens.

- CDK2 interacts with PUF60 (physical association). coimmunoprecipitation, embryonic stem cell line, PMID 21319273; affinity chromatography technology, PMID 21319273
- EED interacts with PUF60 (physical association). anti bait coimmunoprecipitation, epithelial cell, prostate gland, PMID 24457600; affinity chromatography technology, PMID 24457600
- PUF60 interacts with IL13 (physical association; IL13 dna). affinity chromatography technology, T cell, T-lymphocyte cell line, PMID 20051514
- PUF60 interacts with Stat3 (physical association). pull down, epithelial cell, embryonic kidney cell line, PMID 24013128